KRE6 (SGD:S000006363)
GO-CAM causal activity model. Organism: Saccharomyces cerevisiae S288C.

Annotated activities:
- KRE6 has glucosidase activity [PMID 10601196]
- KRE6 acts in (1->6)-beta-D-glucan biosynthetic process [PMID 7929594]
- KRE6 acts in fungal-type cell wall organization [PMID 7929594]
Other statements:
- KRE6 (located in cellular bud neck) [PMID 26928762]
- KRE6 (located in endoplasmic reticulum membrane) [PMID 17893149]
- KRE6 (located in membrane) [PMID 7929594]
- KRE6 (located in plasma membrane) [PMID 21193403]
- KRE6 (located in site of polarized growth) [PMID 21193403]
- KRE6 (located in transport vesicle) [PMID 21193403]